EC 1.13.11.47: 3-hydroxy-4-oxoquinoline 2,4-dioxygenase (BRENDA)
Synonyms: More, (1H)-3-Hydroxy-4-oxoquinoline 2,4-dioxygenase, 3-Hydroxy-4-oxo-1,4-dihydroquinoline 2,4-dioxygenase, 3-Hydroxy-4(1H)-one, 2,4-dioxygenase, Quinoline-3,4-diol 2,4-dioxygenase, Oxygenase, 1H-3-hydroxy-4-oxoquinoline 2,4-di, 1H-3-Hydroxy-4-oxo-quinoline oxygenase, 1H-3-Hydroxy-4-oxoquinoline oxygenase, QDO, 1H-3-Hydroxy-4-oxoquinoline 2,4-dioxygenase, 1H-3-Hydroxy-4-oxoquinaldine 2,4-dioxygenase, MeQDO, EC 1.13.99.5, EC 1.12.99.5, 3,4-dihydroxyquinoline 2,4-dioxygenase, quinoline-3,4-diol 2,4-dioxygenase (carbon monoxide-forming), HOD, 1-H-3-hydroxy-4-oxoquinoline 2,4-dioxygenase

Bauer, I.; Max, N.; Fetzner, S.; Lingens, F. 2,4-Dioxygenases catalyzing N-heterocyclic-ring cleavage and formation of carbon monoxide. Purification and some properties of 1H-3-hydroxy-4-oxoquinaldine 2,4-dioxygenase from Arthrobacter sp. Rii61a and comparison with 1H-3-hydroxy-4-oxoquinoline 2,4-dioxygenase from Pseudomonas putida 33/1 (1996), Eur. J. Biochem., 240, 576-583.
Organisms: Arthrobacter sp., Arthrobacter sp. Ru61a, Pseudomonas putida, Pseudomonas putida 33/1
Protein: strain R³61a [Arthrobacter sp., Arthrobacter sp. Ru61a]
Substrates and products: 1H-3-Hydroxy-4-oxoquinaldine + O2 -> N-Acetylanthranilate + CO [Arthrobacter sp., Arthrobacter sp. Ru61a]; 1H-3-Hydroxy-4-oxoquinoline + O2 -> N-Formylanthranilate + CO [Pseudomonas putida, Pseudomonas putida 33/1]; 1H-3-Hydroxy-4-oxoquinoline + O2 -> N-Formylanthranilate + CO (at 20% of the activity with 1H-3-Hydroxy-4-oxoquinaldine) [Arthrobacter sp., Arthrobacter sp. Ru61a]
Cofactors: no spectral evidence for the presence of a chromophoric cofactor [Pseudomonas putida, Arthrobacter sp.]
Metals and ions: copper (contains 0.048 mol of Cu per mol of enzyme) [Pseudomonas putida]; addition of metal ions in the absence and in the presence of the reductant ascorbate does not increase activity [Pseudomonas putida, Arthrobacter sp.]; Nickel (contains 0.038 mol of Ni per mol of enzyme) [Pseudomonas putida]; Nickel (contains 0.02 mol of Ni per mol of enzyme) [Arthrobacter sp.]; Zinc (contains 0.045 mol of zinc per mol of enzyme) [Arthrobacter sp.]
Inhibitors (-): ascorbate [Arthrobacter sp.]; Ca2+ (weak) [Arthrobacter sp.]; Co2+ (weak) [Arthrobacter sp.]; Cu2+ (strong) [Arthrobacter sp.]; Cu2+ [Pseudomonas putida]; ethylxanthate [Arthrobacter sp.]; Fe2+ (strong) [Arthrobacter sp.]; H2O2 [Arthrobacter sp., Pseudomonas putida]; iodoacetamide [Arthrobacter sp.]; Mg2+ (weak) [Arthrobacter sp.]; Mn2+ (weak) [Arthrobacter sp.]; NEM [Arthrobacter sp.]; Ni2+ (strong) [Arthrobacter sp.]; p-hydroxymercuribenzoate [Arthrobacter sp.]; Sodium azide [Arthrobacter sp.]; Sodium dithionite [Arthrobacter sp.]; Zn2+ (strong) [Arthrobacter sp.]; Zn2+ [Pseudomonas putida]
KM: 0.024 mM for 1H-3-Hydroxy-4-oxoquinoline [Pseudomonas putida]; 0.03 mM for 1H-3-Hydroxy-4-oxoquinaldine [Arthrobacter sp.]
Specific activity: 13.1 µmol/min/mg [Pseudomonas putida]; 70.7 µmol/min/mg [Arthrobacter sp.]
Source tissue: culture condition:quinaldine-grown cell [Arthrobacter sp.]
Subunits: monomer (1 * 30000, SDS-PAGE) [Pseudomonas putida]; monomer (1 * 32000, SDS-PAGE) [Arthrobacter sp.]
Molecular weight: 30000 Da (gel filtration) [Pseudomonas putida]; 32000 Da (gel filtration) [Arthrobacter sp.]
pH optimum: 8 [Pseudomonas putida, Arthrobacter sp.]
Temperature optimum: 25 °C [Pseudomonas putida]; 30 °C [Arthrobacter sp.]
Thermal stability: 30 °C (labile above) [Pseudomonas putida]

Bauer, I.; de Beyer, A.; Tshisuaka, B.; Fetzner, S.; Lingens, F. A novel type of oxygenolytic ring cleavage: 2,4-oxygenation and decarboxylation of 1H-3-hydroxy-4-oxoquinaldine and 1H-3-hydroxy-4-oxoquinoline (1994), FEMS Microbiol. Lett., 117, 299-304.
Organisms: Pseudomonas putida
Substrates and products: 1H-3-Hydroxy-4-oxoquinoline + O2 -> N-Formylanthranilate + CO

Block, D.W.; Lingens, F. Microbial metabolism of quinoline and related compounds. XIV. Purification and properties of 1H-3-hydroxy-4-oxoquinoline oxygenase, a new extradiol cleavage enzyme from Pseudomonas putida strain 33/1 (1992), Biol. Chem. Hoppe-Seyler, 373, 343-349.
Organisms: Pseudomonas putida
Substrates and products: 1H-3-Hydroxy-4-oxoquinoline + O2 -> N-Formylanthranilate + CO
Inhibitors (-): 1,10-phenanthroline; 2,2'-dipyridyl; Cu2+; Hg2+; iodoacetate; KCN; KSCN; PCMB; Zn2+
KM: 0.024 mM for 1H-3-Hydroxy-4-oxoquinoline
Specific activity: 9.9 µmol/min/mg
Subunits: monomer (1 * 26000, SDS-PAGE)
Molecular weight: 26000 Da (gel filtration)
pH optimum: 8
Storage: -20°C, stable for 3 days; 4°C, 15% loss of activity after 2 days

Qi, R.; Fetzner, S.; Oakley, A.J. Crystallization and diffraction data of 1H-3-hydroxy-4-oxoquinoline 2,4-dioxygenase: a cofactor-free oxygenase of the alpha/beta-hydrolase family (2007), Acta Crystallogr. Sect. F, 63, 378-381.
Organisms: Pseudomonas putida, Pseudomonas putida 33/1
Crystal structure: crystallized by the vapour-diffusion method, giving hexagonal bipyramid crystals belonging to space group P6122. Selenomethionine-containing native QDO is prepared and crystallized under identical conditions [Pseudomonas putida]
Cloning: both N-terminally His6-tagged and native QDO were overexpressed in Escherichia coli [Pseudomonas putida]
Names used: 1H-3-Hydroxy-4-oxoquinoline 2,4-dioxygenase [Pseudomonas putida]; QDO [Pseudomonas putida]

Steiner, R.A.; Janssen, H.J.; Roversi, P.; Oakley, A.J.; Fetzner, S. Structural basis for cofactor-independent dioxygenation of N-heteroaromatic compounds at the alpha/beta-hydrolase fold (2010), Proc. Natl. Acad. Sci. USA, 107, 657-662.
Organisms: Paenarthrobacter nitroguajacolicus, Paenarthrobacter nitroguajacolicus Rü61a, Pseudomonas putida, Pseudomonas putida 33/1
Protein: hod (O31266) [Paenarthrobacter nitroguajacolicus, Paenarthrobacter nitroguajacolicus Rü61a]; qdo (O33472) [Pseudomonas putida, Pseudomonas putida 33/1]
Natural substrates and products: 1H-3-hydroxy-4-oxoquinaldine + O2 -> N-acetylanthranilic acid + CO [Paenarthrobacter nitroguajacolicus, Paenarthrobacter nitroguajacolicus Rü61a]; 1H-3-hydroxy-4-oxoquinoline + O2 -> N-formylanthranilic acid + CO [Pseudomonas putida, Pseudomonas putida 33/1]
Substrates and products: 1H-3-hydroxy-4-oxoquinaldine + O2 -> N-acetylanthranilic acid + CO (HOD possesses a classical alpha/beta-hydrolase fold core domain additionally equipped with a cap domain. Organic substrates bind in a preorganized active site with an orientation ideally suited for selective deprotonation of their hydroxyl group by a His/Asp charge-relay system affording the generation of electron-donating species. The oxyanion hole of the alpha/beta-hydrolase fold, typically employed to stabilize the tetrahedral intermediate in ester hydrolysis reactions, is utilized here to host and control oxygen chemistry, which is proposed to involve a peroxide anion intermediate. Product release by proton back transfer from the catalytic histidine is driven by minimization of intramolecular charge repulsion. Structural and kinetic data suggest a nonnucleophilic general-base mechanism) [Paenarthrobacter nitroguajacolicus, Paenarthrobacter nitroguajacolicus Rü61a]; 1H-3-hydroxy-4-oxoquinoline + O2 -> N-formylanthranilic acid + CO (QDO possesses a classical alpha/beta-hydrolase fold core domain additionally equipped with a cap domain. Organic substrates bind in a preorganized active site with an orientation ideally suited for selective deprotonation of their hydroxyl group by a His/Asp charge-relay system affording the generation of electron-donating species. The oxyanion hole of the alpha/beta-hydrolase fold, typically employed to stabilize the tetrahedral intermediate in ester hydrolysis reactions, is utilized here to host and control oxygen chemistry, which is proposed to involve a peroxide anion intermediate. Product release by proton back transfer from the catalytic histidine is driven by minimization of intramolecular charge repulsion. Structural and kinetic data suggest a nonnucleophilic general-base mechanism) [Pseudomonas putida, Pseudomonas putida 33/1]; active site cavity and its access, and N-heteroaromatic substrate binding and kinetics, HOD follows a compulsory-order ternary-complex mechanism in which the N-heteroaromatic organic substrate binds to the enzyme prior to dioxygen attack, overview [Paenarthrobacter nitroguajacolicus, Paenarthrobacter nitroguajacolicus Rü61a]; N-heteroaromatic substrate binding and kinetics [Pseudomonas putida, Pseudomonas putida 33/1]
KM: 0.0027 mM for 1H-3-Hydroxy-4-oxoquinaldine (wild-type HOD, pH not specified in the publication, temperature not specified in the publication) [Paenarthrobacter nitroguajacolicus]; 0.0104 mM for 1H-3-Hydroxy-4-oxoquinoline (wild-type QDO, pH not specified in the publication, temperature not specified in the publication) [Pseudomonas putida]; 0.0233 mM for 1H-3-Hydroxy-4-oxoquinaldine (HOD mutant H102L, pH not specified in the publication, temperature not specified in the publication) [Paenarthrobacter nitroguajacolicus]; 0.0272 mM for 1H-3-Hydroxy-4-oxoquinaldine (HOD mutant D126A, pH not specified in the publication, temperature not specified in the publication) [Paenarthrobacter nitroguajacolicus]; 0.059 mM for 1H-3-Hydroxy-4-oxoquinaldine (HOD mutant H251A, pH not specified in the publication, temperature not specified in the publication) [Paenarthrobacter nitroguajacolicus]; 0.1595 mM for 1H-3-Hydroxy-4-oxoquinaldine (HOD mutant H38A, pH not specified in the publication, temperature not specified in the publication) [Paenarthrobacter nitroguajacolicus]; 0.162 mM for 1H-3-Hydroxy-4-oxoquinaldine (HOD mutant S101A, pH not specified in the publication, temperature not specified in the publication) [Paenarthrobacter nitroguajacolicus]; 0.1809 mM for 1H-3-Hydroxy-4-oxoquinoline (QDO mutant D120A, pH not specified in the publication, temperature not specified in the publication) [Pseudomonas putida]
kcat: 0.0034 s-1 for 1H-3-Hydroxy-4-oxoquinaldine (HOD mutant H251A, pH not specified in the publication, temperature not specified in the publication) [Paenarthrobacter nitroguajacolicus]; 0.027 s-1 for 1H-3-Hydroxy-4-oxoquinaldine (HOD mutant H102L, pH not specified in the publication, temperature not specified in the publication) [Paenarthrobacter nitroguajacolicus]; 1.05 s-1 for 1H-3-Hydroxy-4-oxoquinaldine (HOD mutant D126A, pH not specified in the publication, temperature not specified in the publication) [Paenarthrobacter nitroguajacolicus]; 2.55 s-1 for 1H-3-Hydroxy-4-oxoquinoline (QDO mutant D120A, pH not specified in the publication, temperature not specified in the publication) [Pseudomonas putida]; 3 s-1 for 1H-3-Hydroxy-4-oxoquinaldine (HOD mutant H38A, pH not specified in the publication, temperature not specified in the publication) [Paenarthrobacter nitroguajacolicus]; 20.6 s-1 for 1H-3-Hydroxy-4-oxoquinoline (wild-type QDO, pH not specified in the publication, temperature not specified in the publication) [Pseudomonas putida]; 38.4 s-1 for 1H-3-Hydroxy-4-oxoquinaldine (wild-type HOD, pH not specified in the publication, temperature not specified in the publication) [Paenarthrobacter nitroguajacolicus]; 46.4 s-1 for 1H-3-Hydroxy-4-oxoquinaldine (HOD mutant S101A, pH not specified in the publication, temperature not specified in the publication) [Paenarthrobacter nitroguajacolicus]
Function: physiological function (the cofactor-independent dioxygenase is involved in the breakdown of N-heteroaromatic compounds) [Pseudomonas putida, Paenarthrobacter nitroguajacolicus]
Variants: C69S/H251A (inactive mutant) [Paenarthrobacter nitroguajacolicus]; D120A (site-directed mutagenesism the mutant shows altered kinetics and reduced catalytic efficiency compared to the wild-type enzyme) [Pseudomonas putida]; D126A (site-directed mutagenesis, the mutant shows altered kinetics and reduced catalytic efficiency compared to the wild-type enzyme) [Paenarthrobacter nitroguajacolicus]; H102L (site-directed mutagenesis, the mutant shows altered kinetics and reduced catalytic efficiency compared to the wild-type enzyme) [Paenarthrobacter nitroguajacolicus]; H251A (site-directed mutagenesis, the mutant shows altered kinetics and reduced catalytic efficiency compared to the wild-type enzyme) [Paenarthrobacter nitroguajacolicus]; H38A (site-directed mutagenesis, the mutant shows altered kinetics and reduced catalytic efficiency compared to the wild-type enzyme) [Paenarthrobacter nitroguajacolicus]; S101A (site-directed mutagenesis, the mutant shows altered kinetics and reduced catalytic efficiency compared to the wild-type enzyme) [Paenarthrobacter nitroguajacolicus]
Subunits: the enzyme shows an alpha/beta forld, residues Ser101/His251/Asp126 in HOD located at the interface between the core domain and the cap domain, correspond to the nucleophile/histidine/acidic residue triad required for activity by members of the alpha/beta-hydrolase fold superfamily [Paenarthrobacter nitroguajacolicus]; the enzyme shows an alpha/beta forld, residues Ser95/His244/Asp120 in QDO located at the interface between the core domain and the cap domain, correspond to the nucleophile/histidine/acidic residue triad required for activity by members of the alpha/beta-hydrolase fold superfamily [Pseudomonas putida]
Crystal structure: HOD mutant C69S/H251A in complex with its natural 1-H-3-hydroxy-4-oxoquinaldine substrate, its N-acetylanthranilate reaction product, and chloride as dioxygen mimic, X-ray diffraction structure determination and analysis at 2.1 A resolution [Paenarthrobacter nitroguajacolicus]; QDO in complex with its natural 1-H-3-hydroxy-4-oxoquinoline substrate, its N-formylanthranilate reaction product, and chloride as dioxygen mimic, X-ray diffraction structure determination and analysis at 2.6 A resolution [Pseudomonas putida]
Names used: 1-H-3-hydroxy-4-oxoquinoline 2,4-dioxygenase [Pseudomonas putida]; HOD [Paenarthrobacter nitroguajacolicus]; the dioxygenase belongs to the alpha/beta-hydrolase fold superfamily. Members of this family typically catalyze hydrolytic processes rather than oxygenation reactions, but the enzyme's crystal structure shows a typical alpha/beta fold [Pseudomonas putida, Paenarthrobacter nitroguajacolicus]; QDO [Pseudomonas putida]

Pietra, F. Binding pockets and permeation channels for dioxygen through cofactorless 3-hydroxy-2-methylquinolin-4-one 2,4-dioxygenase in association with its natural substrate, 3-hydroxy-2-methylquinolin-4(1H)-one. A perspective from molecular dynamics simulations (2014), Chem. Biodivers., 11, 861-871 .
Organisms: Paenarthrobacter nitroguajacolicus
Protein: hod (O31266) (cf. EC 1.13.11.47)
Crystal structure: random-acceleration molecular dynamics study. Gates for expulsion of O2 from the protein, which can also be taken as gates for O2 uptake, are found throughout almost the whole external surface of the protein, alongside a variety of binding pockets for O2 . The most exploited gates and binding pockets do not correspond to the single gate and binding pocket proposed from the examination of the static model from X-ray diffraction analysis